# FMR1
Type: protein
Organism: Homo sapiens
Identifier: Q06787
Protein name: Fragile X messenger ribonucleoprotein 1

Curated causal relations that act on it:
- NRF1 (Nuclear respiratory factor 1) increases the expression of FMR1 by transcriptional regulation (indirect).
  Evidence (PMID 11058604; Homo sapiens, testis, brain): We have also shown that USF1, USF2, and alpha-Pal/Nrf-1 are the major transcription factors that bind the promoter in brain and testis extracts and suggest that elevated levels of these factors account in part for elevated FMR1 expression in these organs.
- SP1 (Transcription factor Sp1) increases the expression of FMR1 by transcriptional regulation (indirect).
  Evidence (PMID 15479157; Homo sapiens): we show that Sp1 (specificity protein 1) and Sp3 are also strong positive regulators of FMR1 promoter activity.
- SP3 (Transcription factor Sp3) increases the expression of FMR1 by transcriptional regulation (indirect).
  Evidence (PMID 15479157; Homo sapiens): we show that Sp1 (specificity protein 1) and Sp3 are also strong positive regulators of FMR1 promoter activity.
- USF1 (Upstream stimulatory factor 1) increases the expression of FMR1 by transcriptional regulation (indirect).
  Evidence (PMID 11058604; Homo sapiens, testis, brain): We have also shown that USF1, USF2, and alpha-Pal/Nrf-1 are the major transcription factors that bind the promoter in brain and testis extracts and suggest that elevated levels of these factors account in part for elevated FMR1 expression in these organs.
- USF2 (Upstream stimulatory factor 2) increases the expression of FMR1 by transcriptional regulation (indirect).
  Evidence (PMID 11058604; Homo sapiens, testis, brain): We have also shown that USF1, USF2, and alpha-Pal/Nrf-1 are the major transcription factors that bind the promoter in brain and testis extracts and suggest that elevated levels of these factors account in part for elevated FMR1 expression in these organs.
- STUB1 (E3 ubiquitin-protein ligase CHIP) destabilizes FMR1 by ubiquitination.
  Evidence (PMID 25268320; Homo sapiens): The results showed that FMR1 was ubiquitinated by CHIP WT or CHIP K30A. Also, ubiquitinated FMR1 accumulated in the presence of MG132, indicating that CHIP ubiquitinates FMR1 for proteasomal degradation ( Fig. 3 B).